Recent Advanced Metabolic and Genetic Engineering of Phenylpropanoid Biosynthetic Pathways
Recent Advanced Metabolic and Genetic Engineering of Phenylpropanoid Biosynthetic Pathways. Muhammad Anwar, et al. Int J Mol Sci. 2021 Sep;22(17):9544. PMC8431357, F1

An Integrated regulatory mechanisms network of the Phenylpropanoid biosynthetic pathway, which is controlled through MYB TFs and MBW complex activation, is constructed based on the recent remarkable research advancement.

Automatic matches of the figure's words to Homo sapiens gene names (unchecked): PTPRF, PAM, LRIT1, SHCBP1, LYST
